Left side:
- 2 x julichrome Q6: CHEBI:145986; formula C19H20O6, charge 0; SMILES CC(=O)O[C@H](C)[C@@H]1c2cc3cccc(O)c3c(O)c2C(=O)C[C@]1(C)O
- 2 x reduced [2Fe-2S]-[ferredoxin]: GENERIC:10001; reactive part [2Fe-2S](1+) (CHEBI:33738)
- O2 [dioxygen]: CHEBI:15379; formula O2, charge 0; SMILES O=O
- H(+) [hydron]: CHEBI:15378; formula H, charge 1; SMILES [H+]
Right side:
- julichrome Q6-6 [julichrome Q6-6(1−)]: CHEBI:146003; formula C38H37O12, charge -1; SMILES CC(=O)O[C@H](C)[C@@H]1c2cc3ccc(-c4ccc5cc6c(c(O)c5c4O)C(=O)C[C@](C)(O)[C@@H]6[C@@H](C)OC(C)=O)c(O)c3c([O-])c2C(=O)C[C@]1(C)O
- 2 x oxidized [2Fe-2S]-[ferredoxin]: GENERIC:10000; reactive part [2Fe-2S](2+) (CHEBI:33737)
- 2 x H2O [water]: CHEBI:15377; formula H2O, charge 0; SMILES O
Reaction SMILES (left to right): [H][C@@]1([C@@H](C)OC(C)=O)C2=CC3=C(C(O)=CC=C3)C(O)=C2C(=O)C[C@]1(C)O.[H][C@@]1([C@@H](C)OC(C)=O)C2=CC3=C(C(O)=CC=C3)C(O)=C2C(=O)C[C@]1(C)O.S1[Fe]S[Fe+]1.S1[Fe]S[Fe+]1.O=O.[H+]>>[H][C@@]1([C@@H](C)OC(C)=O)C2=CC3=C(C([O-])=C2C(=O)C[C@]1(C)O)C(O)=C(C1=C(O)C2=C(C=C1)C=C1C(=C2O)C(=O)C[C@](C)(O)[C@]1([H])[C@@H](C)OC(C)=O)C=C3.S1[Fe+]S[Fe+]1.S1[Fe+]S[Fe+]1.[H]O[H].[H]O[H]
Status: approved, chemically balanced.

Literature: PMID:24746278

These participants make up RHEA:62808: 2 julichrome Q6 + 2 reduced [2Fe-2S]-[ferredoxin] + O2 + H(+) = julichrome Q6-6 + 2 oxidized [2Fe-2S]-[ferredoxin] + 2 H2O
